# UDP-N-acetylglucosamine acyltransferase (Acyl-[acyl-carrier-protein]--UDP-N-acetylglucosamine O-acyltransferase, lpxA, UniProt A6V1E4)

Organism: Pseudomonas paraeruginosa PA7
EC: 2.3.1.129

## Function
Involved in the biosynthesis of lipid A, a phosphorylated glycolipid that anchors the lipopolysaccharide to the outer membrane of the cell.

## Reactions catalysed
Uridine diphosphate-N-acetylglucosamine + (3R)-3-hydroxymyristoyl-[acp]  => a holo-[acyl-carrier protein] + UDP-3-O-[(3R)-3-hydroxymyristoyl]-N-acetyl-α-D-glucosamine